Pathway figure: GG7 proteins contribute to coupling of nociceptin/orphanin FQ peptide (NOP) opioid receptors and voltage-gated Ca2+ channels in rat stellate ganglion neurons
Paper: Gγ7 proteins contribute to coupling of nociceptin/orphanin FQ peptide (NOP) opioid receptors and voltage-gated Ca2+ channels in rat stellate ganglion neurons. Saifeldin Mahmoud, et al. Neurosci Lett. ;627:77-83. PMC4939115, F4
Text mining of the figure suggests these Homo sapiens genes: OPRL1, PNOC, NOL3, NOCT, PRR12, MTG1

Caption: Prior to Noc exposure, NOP receptors are coupled to the Gαi1/β2(β4)/γ7 heterotrimer. Upon activation by Noc, free Gβ2(β4)γ7 dimers bind to CaV channels leading to VD inhibition of Ca2+ currents.
